Curated chemical-gene interactions, Comparative Toxicogenomics Database
Organism: Mus musculus

Interactions in context:
- the compound binds to and results in increased activity of NR1I2 protein (PMID 33049310)
- the compound binds to and results in increased activity of PPARG protein (PMID 33049310)

Compound: 17 alpha-Hydroxyprogesterone Caproate (MeSH D000077713)
